Epimelibiose (cpd03196) in ModelSEED biochemistry

formula C12H22O11, charge 0, mass 342.0; SMILES OC[C@H]1O[C@H](OC[C@H]2OC(O)[C@@H](O)[C@@H](O)[C@@H]2O)[C@H](O)[C@@H](O)[C@H]1O; InChIKey DLRVVLDZNNYCBX-NNDSTVLFSA-N

Synonyms: 6-O-(alpha-D-Galactopyranosyl)-D-mannopyranose

KEGG C05400, G10529; BiGG epm

Consumed in:
- H2O + Epimelibiose <=> Galactose + D-Mannose (rxn00977, EC 3.2.1.22)
- H2O + Epimelibiose <=> alpha-D-Galactose + alpha-D-Mannose (rxn15179, EC 3.2.1.22)